deoxypseudomonate B (cpd31629) in ModelSEED biochemistry

formula C26H43O9, charge -1, mass 499.62; SMILES C/C(=C\C(=O)OCCCCCCCCC(=O)[O-])C[C@@H]1OC[C@](O)(C/C=C/[C@@H](C)[C@H](C)O)[C@@H](O)[C@H]1O; InChIKey ZJGSWHYGXRIRCO-RYAMLJPJSA-M

Synonyms: deoxypseudomonic acid B

MetaCyc CPD-21464

Formed in:
- H2O + Deoxy-MupW-Product + 9-Hydroxynonanoyl-ACP <=> H+ + 2 ACP + deoxypseudomonate B (rxn40988)
Consumed in:
- ATP + ACP + deoxypseudomonate B <=> PPi + AMP (rxn43396)